KEGG pathway (hsa05200 pathway in cancer)
Exploring the Mechanisms of Traditional Chinese Herbal Therapy in Gastric Cancer: A Comprehensive Network Pharmacology Study of the Tiao-Yuan-Tong-Wei decoction. Juan Chen, et al. Pharmaceuticals (Basel). 2024 Apr;17(4). PMC11054859, F5

KEGG pathway (hsa05200 pathway in cancer). The red nodes represent up-regulated genes while the green ones are down-regulated genes. Two genes are linked together with solid lines if they function together in the present KEGG pathways while those connected with dotted lines do not function together

Possible Homo sapiens genes, matched automatically to the figure's text: STATH, MAK, FADD
